MNXR149006: sulfatide sulfohydrolase

Reaction: Galactosylceramide (MNXM1105960) + sulfate (MNXM58) = Sulfatide (MNXM727408) + H2O (WATER)
Not balanced or not checked.
Compounds:
- Galactosylceramide (MNXM1105960; keggC:C02686), C25H46NO8*, charge 0, SMILES [*]C(=O)N[C@@H](CO[C@@H]1O[C@H](CO)[C@H](O)[C@H](O)[C@H]1O)[C@H](O)/C=C/CCCCCCCCCCCCC
- sulfate (MNXM58; chebi:16189), O4S, charge -2, SMILES O=S(=O)([O-])[O-]
- Sulfatide (MNXM727408; keggC:C06125), C25H46NO11S*, charge 0, SMILES [*]C(=O)NC(CO[C@@H]1O[C@H](CO)[C@H](O)[C@H](OS(=O)(=O)O)[C@H]1O)C(O)/C=C/CCCCCCCCCCCCC
- H2O (WATER; mnx:WATER), H2O, charge 0, SMILES [H]O[H]
EC numbers: 3.1.6.1 (arylsulfatase (type I)); 3.1.6.8 (cerebroside-sulfatase)

The same reaction in each source database:
- KEGG R04856 (sulfatide sulfohydrolase; cerebroside-3-sulfate 3-sulfohydrolase): Sulfatide + H2O <=> Galactosylceramide + Sulfate
